desmethylarzoxifene
Mus musculus, Comparative Toxicogenomics Database, MeSH C571169

Desmethylarzoxifene results in decreased expression of protein:
- Esr1 (PMID 26879975)

Interactions in context:
- [desmethylarzoxifene co-treated with Estradiol] results in decreased expression of ESR1 protein (PMID 26879975)
- desmethylarzoxifene inhibits the reaction [Estradiol results in increased expression of GREB1 mRNA] (PMID 26879975)
- desmethylarzoxifene inhibits the reaction [Estradiol results in increased expression of PGR mRNA] (PMID 26879975)
- desmethylarzoxifene inhibits the reaction [Estradiol results in increased expression of S100A6 protein] (PMID 26879975)

Effects on cell and tissue processes:
- desmethylarzoxifene inhibits the reaction [Estradiol results in increased cellular metabolic process], in Oviducts, Epithelial Cells, Cells, Cultured (PMID 26879975)
